A KEGG ortholog group

[Functional classification]
KEGG Orthology (KO) > Brite Hierarchies > Protein families: metabolism > Peptidases and inhibitors
Peptidases and inhibitors > Aspartic peptidases > Family A36

The ortholog described above: stage II sporulation protein GA (sporulation sigma-E factor processing peptidase)
KEGG ortholog K06383
Symbol: spoIIGA
EC: 3.4.23.-

[Genes in model organisms]
Bacillus subtilis subsp. subtilis 168: spoIIGA

[References]
Imamura D et al. Substrate specificity of SpoIIGA, a signal-transducing aspartic protease in Bacilli. J Biochem 149:665-71 (2011) doi:10.1093/jb/mvr027
